Relations of Homo sapiens OR2F1 in Comparative Toxicogenomics Database, through Pathway Commons

OR2F1 is affected by aflatoxin B1 [PMID 27153756]; doxorubicin [PMID 16404146].